Bromodeoxyuridine
Homo sapiens, Comparative Toxicogenomics Database, MeSH D001973

Bromodeoxyuridine results in increased expression of mRNA:
- ITGA5 (PMID 7519154)

Bromodeoxyuridine results in increased expression of protein:
- ITGA5 (PMID 7519154)

Bromodeoxyuridine results in decreased localization of protein:
- SOX17 (PMID 24154490)

Interactions in context:
- [HNRNPC protein binds to HNRNPC protein alternative form] which results in decreased susceptibility to Bromodeoxyuridine (PMID 16960656)

Effects on cell and tissue processes:
- Bromodeoxyuridine results in decreased cell differentiation, in Muscle Cells (PMID 7519154)
- [Bleomycin affects cell population proliferation] which results in decreased uptake of Bromodeoxyuridine, in Foreskin, Cells, Cultured (PMID 32554301)
- Bromodeoxyuridine results in increased positive regulation of cell migration, in Mammary Glands, Human, Cell Line, Tumor (PMID 27554043)
- Bromodeoxyuridine results in decreased positive regulation of protein import into nucleus, in Pluripotent Stem Cells, Cells, Cultured (PMID 24154490)
